Protein MioC (mioC, b3742, UniProt P03817)

Organism: Escherichia coli K-12 MG1655
General function: biotin biosynthetic process
Specific function: Probable electron transporter required for biotin synthase activity.

Gene Ontology
Function: biotin biosynthetic process; FMN binding; NADPH-hemoprotein reductase activity; oxidoreductase activity, acting on paired donors, with incorporation or reduction of molecular oxygen, NAD(P)H as one donor, and incorporation of one atom of oxygen